Organism: Escherichia fergusonii (strain ATCC 35469 / DSM 13698 / CCUG 18766 / IAM 14443 / JCM 21226 / LMG 7866 / NBRC 102419 / NCTC 12128 / CDC 0568-73)

Sub-pathway: phosphatidylethanolamine from CDP-diacylglycerol
Step 2 of 2: Phosphatidylserine decarboxylase proenzyme, gene psd (EFER_4214), UniProt B7LLU4, EC 4.1.1.65
  a 1,2-diacyl-sn-glycero-3-phospho-L-serine + H(+) = a 1,2-diacyl-sn-glycero-3-phosphoethanolamine + CO2 [RHEA:20828]
  Cofactors: pyruvate
  Location: Cell membrane; Peripheral membrane protein
  Evidence for the pathway: by sequence model

Pathway: phosphatidylethanolamine biosynthesis (phospholipid metabolism) in Escherichia fergusonii (strain ATCC 35469 / DSM 13698 / CCUG 18766 / IAM 14443 / JCM 21226 / LMG 7866 / NBRC 102419 / NCTC 12128 / CDC 0568-73).
